# probable DNA-binding protein (PA5348)

Organism: Pseudomonas aeruginosa PAO1
Location: Cytoplasmic
Specific function: DNA binding